Prdm11 (MGI:MGI:2685553)
GO-CAM causal activity model. Organism: Mus musculus.

Annotated activities:
- Prdm11 has chromatin binding [PMID 25499759]